quercetagetin
Rattus norvegicus, Comparative Toxicogenomics Database, MeSH C079163

Interactions in context:
- quercetagetin inhibits the reaction [lipoteichoic acid results in increased phosphorylation of AKT1 protein] (PMID 20685402)
- quercetagetin inhibits the reaction [decamethrin results in increased phosphorylation of AR protein] (PMID 25299849)
- quercetagetin inhibits the reaction [lipoteichoic acid results in increased expression of IL1B] (PMID 20685402)
- quercetagetin inhibits the reaction [lipoteichoic acid results in increased phosphorylation of MAPK1 protein] (PMID 20685402)
- quercetagetin inhibits the reaction [lipoteichoic acid results in increased phosphorylation of MAPK3 protein] (PMID 20685402)

Effects on cell and tissue processes:
- quercetagetin inhibits the reaction [decamethrin results in increased positive regulation of apoptotic process], in Testis, Germ Cells (PMID 25299849)
- quercetagetin inhibits the reaction [decamethrin results in decreased spermatogenesis], in Testis (PMID 25299849)
